Organism: Staphylococcus aureus (strain MW2)

Sub-pathway: 7,8-dihydroneopterin triphosphate from GTP
Step 1 of 1: GTP cyclohydrolase FolE2, gene folE2 (MW0521), UniProt Q8NXX2, EC 3.5.4.16
  GTP + H2O = 7,8-dihydroneopterin 3'-triphosphate + formate + H(+) [RHEA:17473]
  Evidence for the pathway: by sequence model

Pathway: 7,8-dihydroneopterin triphosphate biosynthesis (cofactor biosynthesis) in Staphylococcus aureus (strain MW2).
